Regulon: SahR regulon
Species: Desulfohalobium retbaense DSM 5692
Database: RegPrecise 3
Biological process: Methionine metabolism
Effector: S-adenosylhomocysteine
Regulator family: ArsR
Regulator locus tag: Dret_2302
Regulog: SahR - Desulfovibrionales
Regulator type: Transcription factor
Regulation mode: repressor
Size: 4 genes in 2 operons
Method: comparative genomics reconstruction; positions are relative to the first gene's start codon

Regulated operons:
Operon sahR-ahcY-metK
  Site: TTATCAACTTTTTCAGATAT at -172 (score 4.7)
  sahR (Dret_2302): Predicted regulator of methionine metabolism, ArsR family
  ahcY (Dret_2301): Adenosylhomocysteinase (EC 3.3.1.1)
  metK (Dret_2300): S-adenosylmethionine synthetase (EC 2.5.1.6)
Operon bhmT
  Site: ATATCAAAATATCTTGATAT at -102 (score 6.3)
  bhmT (Dret_2255): Betaine--homocysteine S-methyltransferase (EC 2.1.1.5)
